MNXR119723: reaction in the MetaNetX namespace

Reaction: L-leucine + blasticidin S = L-leucyl-blasticidin S + H2O
Mass and charge balanced.
Compounds:
- L-leucine (MNXM1106761; chebi:57427), C6H13NO2, charge 0, SMILES CC(C)C[C@H]([NH3+])C(=O)[O-]
- blasticidin S (MNXM736289; chebi:57289), C17H27N8O5, charge 1, SMILES CN(CC[C@H]([NH3+])CC(=O)N[C@H]1C=C[C@H](N2C=CC(N)=NC2=O)O[C@@H]1C(=O)[O-])C(N)=[NH2+]
- L-leucyl-blasticidin S (MNXM148313; metacycM:CPD-17168), C23H38N9O6, charge 1, SMILES CC(C)C[C@H]([NH3+])C(=O)N[C@@H](CCN(C)C(N)=[NH2+])CC(=O)N[C@H]1C=C[C@H](N2C=CC(N)=NC2=O)O[C@@H]1C(=O)[O-]
- H2O (WATER; mnx:WATER), H2O, charge 0, SMILES [H]O[H]
EC numbers: 3.4.13

The same reaction in each source database:
- MetaCyc RXN-15935: L-leucyl-blasticidin S + H2O => L-leucine + blasticidin S
- ModelSEED rxn45595: H2O + L-leucyl-blasticidin S = L-Leucine + Blasticidin S
